# C4a-C5x:*-C5x:C1b+O4a-C1x+O5x; C6a-C5x:O6a+*-*+C5x:C1b+O6a-C1x+O5x
KEGG reaction class RC01265 (atom-type changes at the reaction centre, the different atoms and the matched atoms)

[Substrate-product pairs]
Adipate semialdehyde / Cyclohexane-1,2-dione

[Reactions]
Adipate semialdehyde <=> Cyclohexane-1,2-dione + H2O (R05100)

[Pathways]
Caprolactam degradation (rn00930)
Microbial metabolism in diverse environments (rn01120)
